2,4,6-trichlorophenyl 4-nitrophenyl ether
Rattus norvegicus, Comparative Toxicogenomics Database, MeSH C010422

2,4,6-trichlorophenyl 4-nitrophenyl ether results in increased expression of mRNA:
- Ccl2, Egr1, Gadd45a (PMID 15110079)

2,4,6-trichlorophenyl 4-nitrophenyl ether results in increased expression of protein:
- Ccl2, Tnf (PMID 15110079)
